Relations of Homo sapiens PPIL1 in Comparative Toxicogenomics Database, through Pathway Commons
This database curates links between chemicals and genes. Its gene-to-gene pairs are inferred by rule, often only because both genes are linked to the same chemical, so the cited papers may not show a direct effect.

PPIL1 has its expression controlled by FGF2 [PMID 37664457].
PPIL1 is affected by 4,4'-sulfonyldiphenol [PMID 34186270]; 4-phenylbutyric acid [PMID 14583596]; CGP 52608 [PMID 28238834]; HC toxin [PMID 33770205]; Yessotoxin [PMID 30679557]; acrolein [PMID 32699268]; aflatoxin B1 [PMID 27153756]; alpha-pinene [PMID 32699268]; azoxystrobin [PMID 33512557]; benzo[a]pyrene [PMID 27901495]; bisphenol A [PMID 31675489]; bisphenol F [PMID 34186270]; butyric acid [PMID 33770205]; cobalt dichloride [PMID 19320972]; copper(II) sulfate [PMID 19549813]; deguelin [PMID 33512557]; fulvestrant [PMID 31601247]; hydrogen peroxide [PMID 20044591]; ivermectin [PMID 32959892]; lead diacetate [PMID 22839698]; menadione [PMID 20044591]; ozone [PMID 32699268]; paracetamol [PMID 21420995]; picoxystrobin [PMID 33512557]; sunitinib [PMID 31533062].
PPIL1 is affected by temozolomide [PMID 31758290]; trichostatin A [PMID 28542535]; urethane [PMID 28818685]; volatile organic compound [PMID 32699268]; zinc protoporphyrin [PMID 22839698].
PPIL1 is in a complex with RORA.